TMEM25: innate immunity interactions
Curated in InnateDB. Organism: Homo sapiens.

- ZNF302 interacts with TMEM25 (physical association). anti tag coimmunoprecipitation, epithelial cell, embryonic kidney cell line, PMID 26186194